Changes in the expression levels of genes associated with cell cycle pathway in PC3 cell line after treatment with G
Identification of Potential Anticancer Activities of Novel Ganoderma lucidum Extracts Using Gene Expression and Pathway Network Analysis. Chi H.J. Kao, et al. Genomics Insights. 2016;9:1-16. PMC4778854, F3

Changes in the expression levels of genes associated with cell cycle pathway in PC3 cell line after treatment with G. lucidum whiskey extract. Downregulated genes are highlighted in green and upregulated genes are highlighted in red.

Possible Homo sapiens genes, matched automatically to the figure's text: PRKDC, PTTG2, APC, CCND2, EFS, HDAC4
